Identification of the Histone Deacetylases Gene Family in Hemp Reveals Genes Regulating Cannabinoids Synthesis
Identification of the Histone Deacetylases Gene Family in Hemp Reveals Genes Regulating Cannabinoids Synthesis. Liu Yang, et al. Front Plant Sci. 2021;12:755494. PMC8636033, F1

Synthetic pathway of cannabinoids. Intermediates and final products are shown in blue. Enzyme names are shown in red. Fatty acid pathway—AAE, Acyl activating enzyme; OAC, Olivetolic acid cyclase; and OLS, Olivetol synthase. Methylerythritol phosphate (MEP) pathway—DXS, 1-deoxy-d-xylulose 5 phosphate DXP synthase; DXR, DXP reductase; MDS, 2-C-methyl-pyrophosphate synthase; HDS, (E)-4-Hydroxy-3-methyl-but-2-enyIpyrophosphate (HMB-PP) synthase; HDR, HMB-PP reductase; and GPPS: Geranyl diphosphate synthase. Intermediates and final products—GPP, Geranyl diphosphate; OA, Olivetolic acid; CBGA, Cannabigerolic acid; THCA, Δ9-Tetrahydrocannabinolic acid A; CBDA, Cannabidiolic acid; and CBCA, Cannabichromenic acid.

Automatic matches of the figure's words to Homo sapiens gene names (unchecked): CTSL, NLN, GNB1, PAFAH1B1, YWHAE, SF3B1, TET2, ASXL1, GATA3
